Pathway figure: Metabolic regulation in GM-CSF-BMDCs
Paper: Emerging Roles of Cellular Metabolism in Regulating Dendritic Cell Subsets and Function. Xingrong Du, et al. Front Cell Dev Biol. 2018;6:152. PMC6243939, FIGURE 3

Caption: Metabolic regulation in GM-CSF-BMDCs. (A) Short-term (minutes to several hours after TLR ligation) metabolic regulation in GM-CSF-BMDCs, which undergo rapid metabolic reprogramming controlled by TBK1-IKK -Akt-HKII signaling. This signaling pathway promotes glycolysis and subsequently fuels other metabolic activities, such as fatty acid synthesis and lipid production, thereby supporting DC activation. (B) Long-term (over 14 h after TLR ligation) metabolic regulation in GM-CSF-BMDCs. TLR ligation triggers multiple signaling pathways, including PI3K-Akt, mTORC1, HIF1α, AMPK, and iNOS. TLR-triggered PI3K-Akt, mTORC1-HIF1α, and AMPK pathways promote glycolysis, which is antagonized by IL-10, whereas iNOS-NO suppresses OXPHOS.
